FLRT3 (fibronectin leucine rich transmembrane protein 3)
Signalling relations curated in SPIKE. Organism: Homo sapiens.

Interacts with: PHB2 (Y2H) [PMID 17145710]